7-benzyloxy-4-trifluoromethylcoumarin
Homo sapiens, Comparative Toxicogenomics Database, MeSH C419147

Interactions in context:
- alpha-naphthoflavone inhibits the reaction [CYP3A4 protein results in increased oxidation of 7-benzyloxy-4-trifluoromethylcoumarin] (PMID 19299527)
- Amiodarone inhibits the reaction [CYP3A4 protein results in increased oxidation of 7-benzyloxy-4-trifluoromethylcoumarin] (PMID 19299527)
- Androstenedione promotes the reaction [CYP3A4 protein results in increased oxidation of 7-benzyloxy-4-trifluoromethylcoumarin] (PMID 19299527)
- Benzphetamine inhibits the reaction [CYP3A4 protein results in increased oxidation of 7-benzyloxy-4-trifluoromethylcoumarin] (PMID 19299527)
- Bromocriptine inhibits the reaction [CYP3A4 protein results in increased oxidation of 7-benzyloxy-4-trifluoromethylcoumarin] (PMID 19299527)
- Chenodeoxycholic Acid promotes the reaction [CYP3A4 protein results in increased oxidation of 7-benzyloxy-4-trifluoromethylcoumarin] (PMID 19299527)
- Chloramphenicol inhibits the reaction [CYP3A4 protein results in increased oxidation of 7-benzyloxy-4-trifluoromethylcoumarin] (PMID 19299527)
- Cholesterol promotes the reaction [CYP3A4 protein results in increased oxidation of 7-benzyloxy-4-trifluoromethylcoumarin] (PMID 19299527)
- Cholic Acid promotes the reaction [CYP3A4 protein results in increased oxidation of 7-benzyloxy-4-trifluoromethylcoumarin] (PMID 19299527)
- Cisapride inhibits the reaction [CYP3A4 protein results in increased oxidation of 7-benzyloxy-4-trifluoromethylcoumarin] (PMID 19299527)
- Clotrimazole inhibits the reaction [CYP3A4 protein results in increased oxidation of 7-benzyloxy-4-trifluoromethylcoumarin] (PMID 19299527)
- Cyclosporine promotes the reaction [CYP3A4 protein results in increased oxidation of 7-benzyloxy-4-trifluoromethylcoumarin] (PMID 19299527)
- CYP3A4 protein results in increased metabolism of 7-benzyloxy-4-trifluoromethylcoumarin (PMID 12065433)
- CYP3A4 protein results in increased oxidation of 7-benzyloxy-4-trifluoromethylcoumarin (PMID 19299527)
- Dehydroepiandrosterone promotes the reaction [CYP3A4 protein results in increased oxidation of 7-benzyloxy-4-trifluoromethylcoumarin] (PMID 19299527)
- Diazepam inhibits the reaction [CYP3A4 protein results in increased oxidation of 7-benzyloxy-4-trifluoromethylcoumarin] (PMID 19299527)
- Diltiazem inhibits the reaction [CYP3A4 protein results in increased oxidation of 7-benzyloxy-4-trifluoromethylcoumarin] (PMID 19299527)
- Enalapril inhibits the reaction [CYP3A4 protein results in increased oxidation of 7-benzyloxy-4-trifluoromethylcoumarin] (PMID 19299527)
- Erythromycin inhibits the reaction [CYP3A4 protein results in increased oxidation of 7-benzyloxy-4-trifluoromethylcoumarin] (PMID 19299527)
- Estrone inhibits the reaction [CYP3A4 protein results in increased oxidation of 7-benzyloxy-4-trifluoromethylcoumarin] (PMID 19299527)
- Ethinyl Estradiol inhibits the reaction [CYP3A4 protein results in increased oxidation of 7-benzyloxy-4-trifluoromethylcoumarin] (PMID 19299527)
- Flunitrazepam promotes the reaction [CYP3A4 protein results in increased oxidation of 7-benzyloxy-4-trifluoromethylcoumarin] (PMID 19299527)
- Glutathione affects the reaction [CYP3A4 protein results in increased oxidation of 7-benzyloxy-4-trifluoromethylcoumarin] (PMID 18206979)
- Hexobarbital inhibits the reaction [CYP3A4 protein results in increased oxidation of 7-benzyloxy-4-trifluoromethylcoumarin] (PMID 19299527)
- Ketoconazole inhibits the reaction [CYP3A4 protein results in increased oxidation of 7-benzyloxy-4-trifluoromethylcoumarin] (PMID 19299527)
- Lithocholic Acid promotes the reaction [CYP3A4 protein results in increased oxidation of 7-benzyloxy-4-trifluoromethylcoumarin] (PMID 19299527)
- Metronidazole inhibits the reaction [CYP3A4 protein results in increased oxidation of 7-benzyloxy-4-trifluoromethylcoumarin] (PMID 19299527)
- Miconazole inhibits the reaction [CYP3A4 protein results in increased oxidation of 7-benzyloxy-4-trifluoromethylcoumarin] (PMID 19299527)
- Midazolam inhibits the reaction [CYP3A4 protein results in increased oxidation of 7-benzyloxy-4-trifluoromethylcoumarin] (PMID 19299527)
- Mifepristone inhibits the reaction [CYP3A4 protein results in increased oxidation of 7-benzyloxy-4-trifluoromethylcoumarin] (PMID 19299527)
- Nifedipine inhibits the reaction [CYP3A4 protein results in increased oxidation of 7-benzyloxy-4-trifluoromethylcoumarin] (PMID 19299527)
- Omeprazole inhibits the reaction [CYP3A4 protein results in increased oxidation of 7-benzyloxy-4-trifluoromethylcoumarin] (PMID 19299527)
- Progesterone promotes the reaction [CYP3A4 protein results in increased oxidation of 7-benzyloxy-4-trifluoromethylcoumarin] (PMID 19299527)
- Quinidine inhibits the reaction [CYP3A4 protein results in increased oxidation of 7-benzyloxy-4-trifluoromethylcoumarin] (PMID 19299527)
- Raloxifene Hydrochloride inhibits the reaction [CYP3A4 protein results in increased oxidation of 7-benzyloxy-4-trifluoromethylcoumarin] (PMID 19299527)
- Secobarbital inhibits the reaction [CYP3A4 protein results in increased oxidation of 7-benzyloxy-4-trifluoromethylcoumarin] (PMID 19299527)
- Sertraline promotes the reaction [CYP3A4 protein results in increased oxidation of 7-benzyloxy-4-trifluoromethylcoumarin] (PMID 19299527)
- Tamoxifen inhibits the reaction [CYP3A4 protein results in increased oxidation of 7-benzyloxy-4-trifluoromethylcoumarin] (PMID 19299527)
- Temazepam promotes the reaction [CYP3A4 protein results in increased oxidation of 7-benzyloxy-4-trifluoromethylcoumarin] (PMID 19299527)
- Terfenadine promotes the reaction [CYP3A4 protein results in increased oxidation of 7-benzyloxy-4-trifluoromethylcoumarin] (PMID 19299527)
- Ticlopidine promotes the reaction [CYP3A4 protein results in increased oxidation of 7-benzyloxy-4-trifluoromethylcoumarin] (PMID 19299527)
- Triazolam promotes the reaction [CYP3A4 protein results in increased oxidation of 7-benzyloxy-4-trifluoromethylcoumarin] (PMID 19299527)
- Troleandomycin promotes the reaction [CYP3A4 protein results in increased oxidation of 7-benzyloxy-4-trifluoromethylcoumarin] (PMID 19299527)
- Verapamil inhibits the reaction [CYP3A4 protein results in increased oxidation of 7-benzyloxy-4-trifluoromethylcoumarin] (PMID 19299527)
